gpa (ZFIN:ZDB-GENE-070427-5)
GO-CAM causal activity model. Organism: Danio rerio.

Annotated activities:
- ZDB-GENE-070427-5 acts causally upstream of or within inner ear morphogenesis [mutant phenotype: PMID 17574823]